3-(6-isobutyl-9-methoxy-1,4-dioxo-1,2,3,4,6,7,12,12a-octahydropyrazino(1',2'-1,6)pyrido(3,4-b)indol-3-yl)propionic acid tert-butyl ester
Oryctolagus cuniculus, Comparative Toxicogenomics Database, MeSH C541506

Interactions in context:
- 3-(6-isobutyl-9-methoxy-1,4-dioxo-1,2,3,4,6,7,12,12a-octahydropyrazino(1',2'-1,6)pyrido(3,4-b)indol-3-yl)propionic acid tert-butyl ester inhibits the reaction [ABCG2 protein results in increased export of bisbenzimide ethoxide trihydrochloride] (PMID 26907376)
